Biotin biosynthesis in Bordetella avium (strain 197N)

Class: Cofactor biosynthesis

Member: Biotin biosynthesis bifunctional protein BioCD, gene bioCD (BAV2451), UniProt Q2KXN6, EC 2.1.1.197, 6.3.3.3
  (7R,8S)-7,8-diammoniononanoate + CO2 + ATP = (4R,5S)-dethiobiotin + ADP + phosphate + 3 H(+) [RHEA:15805]
  malonyl-[ACP] + S-adenosyl-L-methionine = malonyl-[ACP] methyl ester + S-adenosyl-L-homocysteine [RHEA:17105]
  Cofactors: Mg(2+)
  Location: Cytoplasm
  Function: Converts the free carboxyl group of a malonyl-thioester to its methyl ester by transfer of a methyl group from S-adenosyl-L-methionine (SAM). It allows synthesis of pimeloyl-ACP via the fatty acid synthetic pathway (By similarity).
  Function: Catalyzes a mechanistically unusual reaction, the ATP-dependent insertion of CO2 between the N7 and N8 nitrogen atoms of 7,8-diaminopelargonic acid (DAPA, also called 7,8-diammoniononanoate) to form a ureido ring.
  Evidence for the pathway: by similarity

Sub-pathway: biotin from 7,8-diaminononanoate
Step 1 of 2: Biotin biosynthesis bifunctional protein BioCD, gene bioCD (BAV2451), UniProt Q2KXN6, EC 2.1.1.197, 6.3.3.3
  (7R,8S)-7,8-diammoniononanoate + CO2 + ATP = (4R,5S)-dethiobiotin + ADP + phosphate + 3 H(+) [RHEA:15805]
  malonyl-[ACP] + S-adenosyl-L-methionine = malonyl-[ACP] methyl ester + S-adenosyl-L-homocysteine [RHEA:17105]
  Cofactors: Mg(2+)
  Location: Cytoplasm
  Function: Converts the free carboxyl group of a malonyl-thioester to its methyl ester by transfer of a methyl group from S-adenosyl-L-methionine (SAM). It allows synthesis of pimeloyl-ACP via the fatty acid synthetic pathway (By similarity).
  Function: Catalyzes a mechanistically unusual reaction, the ATP-dependent insertion of CO2 between the N7 and N8 nitrogen atoms of 7,8-diaminopelargonic acid (DAPA, also called 7,8-diammoniononanoate) to form a ureido ring.
  Evidence for the pathway: by sequence model
Step 2 of 2: Biotin synthase, gene bioB (BAV0831), UniProt Q2KWF1, EC 2.8.1.6
  (4R,5S)-dethiobiotin + (sulfur carrier)-SH + 2 reduced [2Fe-2S]-[ferredoxin] + 2 S-adenosyl-L-methionine = (sulfur carrier)-H + biotin + 2 5'-deoxyadenosine + 2 L-methionine + 2 oxidized [2Fe-2S]-[ferredoxin] [RHEA:22060]
  Cofactors: [4Fe-4S] cluster, [2Fe-2S] cluster
  Function: Catalyzes the conversion of dethiobiotin (DTB) to biotin by the insertion of a sulfur atom into dethiobiotin via a radical-based mechanism.
  Evidence for the pathway: by sequence model
